probable peptidyl-prolyl cis-trans isomerase, PpiC-type (PA0699)

Organism: Pseudomonas aeruginosa PAO1
Location: Periplasmic
Specific function: isomerase activity